Cardiolipin Biosynthesis in Acetobacter fabarum
Subsystem of Ankrah2021 - Genome scale metabolic model of Drosophila gut microbe Acetobacter fabarum (BioModels MODEL2002040002), a genome-scale metabolic model of Acetobacter fabarum. It holds 28 reactions and 4 genes.

1. CDP-diacylglycerol synthetase (n-C12:0) (DASYN120), EC 2.7.7.41
   CTP + H+ + 1,2-didodecanoyl-sn-glycerol 3-phosphate ⇌ CDP-1,2-didodecanoylglycerol + Diphosphate  (cytoplasm)
   Genes: HK20_09770

2. Phosphatidylglycerol synthase (n-C12:0) (PGSA120), EC 2.7.8.5
   CDP-1,2-didodecanoylglycerol + Glycerol 3-phosphate ⇌ CMP + H+ + Phosphatidylglycerophosphate (didodecanoyl, n-C12:0)  (cytoplasm)
   Genes: HK20_00870

3. Phosphatidylglycerol phosphate phosphatase (n-C14:0) (PGPP120), EC 3.1.3.27
   H2O + Phosphatidylglycerophosphate (didodecanoyl, n-C12:0) → Phosphatidylglycerol (didodecanoyl, n-C12:0) + Phosphate  (cytoplasm)
   Genes: HK20_01525

4. Cardiolipin synthase (n-C12:0) (CLPNS120), EC 2.7.8.-
   2 Phosphatidylglycerol (didodecanoyl, n-C12:0) ⇌ cardiolipin (tetradodecanoyl, n-C12:0) + Glycerol  (cytoplasm)
   Genes: HK20_01460

5. Cardiolipin synthase (n-C14:0) (CLPNS140), EC 2.7.8.-
   2 Phosphatidylglycerol (ditetradecanoyl, n-C14:0) ⇌ cardiolipin (tetratetradecanoyl, n-C14:0) + Glycerol  (cytoplasm)
   Genes: HK20_01460

6. CLPNS141, EC 2.7.8.-
   2 Phosphatidylglycerol (ditetradec-7-enoyl, n-C14:1) ⇌ cardiolipin (tetratetradec-7-enoyl, n-C14:1) + Glycerol  (cytoplasm)
   Genes: HK20_01460

7. Cardiolipin synthase (n-C16:0) (CLPNS160), EC 2.7.8.-
   2 Phosphatidylglycerol (dihexadecanoyl, n-C16:0) ⇌ cardiolipin (tetrahexadecanoyl, n-C16:0) + Glycerol  (cytoplasm)
   Genes: HK20_01460

8. Cardiolipin synthase (n-C16:1) (CLPNS161), EC 2.7.8.-
   2 Phosphatidylglycerol (dihexadec-9-enoyl, n-C16:1) ⇌ cardiolipin (tetrahexadec-9-enoyl, n-C16:1) + Glycerol  (cytoplasm)
   Genes: HK20_01460

9. Cardiolipin synthase (n-C18:0) (CLPNS180), EC 2.7.8.-
   2 Phosphatidylglycerol (dioctadecanoyl, n-C18:0) ⇌ cardiolipin (tetraoctadecanoyl, n-C18:0) + Glycerol  (cytoplasm)
   Genes: HK20_01460

10. Cardiolipin synthase (n-C18:1) (CLPNS181), EC 2.7.8.-
   2 Phosphatidylglycerol (dioctadec-11-enoyl, n-C18:1) ⇌ cardiolipin (tetraoctadec-11-enoyl, n-C18:1) + Glycerol  (cytoplasm)
   Genes: HK20_01460

11. CDP-diacylglycerol synthetase (n-C14:0) (DASYN140), EC 2.7.7.41
   CTP + H+ + 1,2-ditetradecanoyl-sn-glycerol 3-phosphate ⇌ CDP-1,2-ditetradecanoylglycerol + Diphosphate  (cytoplasm)
   Genes: HK20_09770

12. Phosphatidylglycerol synthase (n-C14:0) (PGSA140), EC 2.7.8.5
   CDP-1,2-ditetradecanoylglycerol + Glycerol 3-phosphate ⇌ CMP + H+ + Phosphatidylglycerophosphate (ditetradecanoyl, n-C14:0)  (cytoplasm)
   Genes: HK20_00870

13. Phosphatidylglycerol phosphate phosphatase (n-C14:0) (PGPP140), EC 3.1.3.27
   H2O + Phosphatidylglycerophosphate (ditetradecanoyl, n-C14:0) → Phosphatidylglycerol (ditetradecanoyl, n-C14:0) + Phosphate  (cytoplasm)
   Genes: HK20_01525

14. CDP-diacylglycerol synthetase (n-C14:1) (DASYN141), EC 2.7.7.41
   CTP + H+ + 1,2-ditetradec-7-enoyl-sn-glycerol 3-phosphate ⇌ CDP-1,2-ditetradec-7-enoylglycerol + Diphosphate  (cytoplasm)
   Genes: HK20_09770

15. Phosphatidylglycerol synthase (n-C14:1) (PGSA141), EC 2.7.8.5
   CDP-1,2-ditetradec-7-enoylglycerol + Glycerol 3-phosphate ⇌ CMP + H+ + Phosphatidylglycerophosphate (ditetradec-7-enoyl, n-C14:1)  (cytoplasm)
   Genes: HK20_00870

16. Phosphatidylglycerol phosphate phosphatase (n-C14:1) (PGPP141), EC 3.1.3.27
   H2O + Phosphatidylglycerophosphate (ditetradec-7-enoyl, n-C14:1) → Phosphatidylglycerol (ditetradec-7-enoyl, n-C14:1) + Phosphate  (cytoplasm)
   Genes: HK20_01525

17. CDP-diacylglycerol synthetase (n-C16:0) (DASYN160), EC 2.7.7.41
   CTP + H+ + 1,2-dihexadecanoyl-sn-glycerol 3-phosphate ⇌ CDP-1,2-dihexadecanoylglycerol + Diphosphate  (cytoplasm)
   Genes: HK20_09770

18. Phosphatidylglycerol synthase (n-C16:0) (PGSA160), EC 2.7.8.5
   CDP-1,2-dihexadecanoylglycerol + Glycerol 3-phosphate ⇌ CMP + H+ + Phosphatidylglycerophosphate (dihexadecanoyl, n-C16:0)  (cytoplasm)
   Genes: HK20_00870

19. Phosphatidylglycerol phosphate phosphatase (n-C16:0) (PGPP160), EC 3.1.3.27
   H2O + Phosphatidylglycerophosphate (dihexadecanoyl, n-C16:0) → Phosphatidylglycerol (dihexadecanoyl, n-C16:0) + Phosphate  (cytoplasm)
   Genes: HK20_01525

20. CDP-diacylglycerol synthetase (n-C16:1) (DASYN161), EC 2.7.7.41
   CTP + H+ + 1,2-dihexadec-9-enoyl-sn-glycerol 3-phosphate ⇌ CDP-1,2-dihexadec-9-enoylglycerol + Diphosphate  (cytoplasm)
   Genes: HK20_09770

21. Phosphatidylglycerol synthase (n-C16:1) (PGSA161), EC 2.7.8.5
   CDP-1,2-dihexadec-9-enoylglycerol + Glycerol 3-phosphate ⇌ CMP + H+ + Phosphatidylglycerophosphate (dihexadec-9-enoyl, n-C16:1)  (cytoplasm)
   Genes: HK20_00870

22. Phosphatidylglycerol phosphate phosphatase (n-C16:1) (PGPP161), EC 3.1.3.27
   H2O + Phosphatidylglycerophosphate (dihexadec-9-enoyl, n-C16:1) → Phosphatidylglycerol (dihexadec-9-enoyl, n-C16:1) + Phosphate  (cytoplasm)
   Genes: HK20_01525

23. CDP-diacylglycerol synthetase (n-C18:0) (DASYN180), EC 2.7.7.41
   CTP + H+ + 1,2-dioctadecanoyl-sn-glycerol 3-phosphate ⇌ CDP-1,2-dioctadecanoylglycerol + Diphosphate  (cytoplasm)
   Genes: HK20_09770

24. Phosphatidylglycerol synthase (n-C18:0) (PGSA180), EC 2.7.8.5
   CDP-1,2-dioctadecanoylglycerol + Glycerol 3-phosphate ⇌ CMP + H+ + Phosphatidylglycerophosphate (dioctadecanoyl, n-C18:0)  (cytoplasm)
   Genes: HK20_00870

25. Phosphatidylglycerol phosphate phosphatase (n-C18:0) (PGPP180), EC 3.1.3.27
   H2O + Phosphatidylglycerophosphate (dioctadecanoyl, n-C18:0) → Phosphatidylglycerol (dioctadecanoyl, n-C18:0) + Phosphate  (cytoplasm)
   Genes: HK20_01525

26. CDP-diacylglycerol synthetase (n-C18:1) (DASYN181), EC 2.7.7.41
   CTP + H+ + 1,2-dioctadec-11-enoyl-sn-glycerol 3-phosphate ⇌ CDP-1,2-dioctadec-11-enoylglycerol + Diphosphate  (cytoplasm)
   Genes: HK20_09770

27. Phosphatidylglycerol synthase (n-C18:1) (PGSA181), EC 2.7.8.5
   CDP-1,2-dioctadec-11-enoylglycerol + Glycerol 3-phosphate ⇌ CMP + H+ + Phosphatidylglycerophosphate (dioctadec-11-enoyl, n-C18:1)  (cytoplasm)
   Genes: HK20_00870

28. Phosphatidylglycerol phosphate phosphatase (n-C18:1) (PGPP181), EC 3.1.3.27
   H2O + Phosphatidylglycerophosphate (dioctadec-11-enoyl, n-C18:1) → Phosphatidylglycerol (dioctadec-11-enoyl, n-C18:1) + Phosphate  (cytoplasm)
   Genes: HK20_01525

Genes: HK20_09770, HK20_00870, HK20_01525, HK20_01460